Automatic matches of the figure's words to Homo sapiens gene names (unchecked): POLRMT, SLIRP, MTPAP

Caption: Transcription by POLRMT of polycistronic transcripts is initiated from two promoters on either strand of the mitochondrial genome (mtDNA). Processing into individual, immature transcripts is performed by the RNase P and RNase Z complexes (not indicated), before MTPAP adds short poly(A) extensions to the 3′ ends of both sense and antisense RNAs and potentially also to selected tRNAs. Coding RNAs are stabilised by the LRPPRC/SLIRP complex, matured and fully polyadenylated in an MTPAP/LRPPRC/SUV3-dependent manner. An unknown mechanism targets antisense RNAs directly for degradation by the PNPase/SUV3 complex. In the absence of degradation, or polyadenylation, antisense RNAs are stabilised allowing for the formation of dsRNAs, which are expelled from the mitochondrial matrix by an unknown mechanism. The accumulation of mitochondrial-derived nucleic acids and/or an OXPHOS dysfunction triggers an antiviral immune response.
Paper: Defects of mitochondrial RNA turnover lead to the accumulation of double-stranded RNA in vivo. Aleksandra Pajak, et al. PLoS Genet. 2019 Jul;15(7):e1008240. PMC6668790, F6
Pathway figure: Defects of mitochondrial RNA turnover lead to the accumulation of double-stranded RNA in vivo
